A KEGG ortholog group

[Functional classification]
  KEGG Orthology (KO) > Brite Hierarchies > Protein families: genetic information processing > Ubiquitin system
  Ubiquitin system > Ubiquitin ligases (E3) > Multi subunit type E3 > Cul4 complex > Target recognizing subunit (DCAF)

This ortholog is IFRG15 protein.
KEGG ortholog K11794
Symbol: IFRG15

[Genes in model organisms]
  Mus musculus (house mouse): Tor1aip2
  Rattus norvegicus (rat): Tor1aip2l1

[References]
  Wu FR et al. Sequence analysis, expression patterns and transcriptional regulation of mouse Ifrg15 during preimplantation embryonic development. Gene 507:119-24 (2012) doi:10.1016/j.gene.2012.07.030
